Organism: Homo sapiens
Source: iPTMnet

Substrates (phosphorylation sites) (1):
- CFTR (CF transmembrane conductance regulator): T1471 (RLIMS-P); PMID 24058532

Enzyme: PR:000037188
